GOLGA8M (Homo sapiens): relations recorded in Comparative Toxicogenomics Database

GOLGA8M is affected by benzo[a]pyrene [PMID 32234424].